Organism: Mycobacterium marinum (strain ATCC BAA-535 / M)

Sub-pathway: L-histidine from 5-phospho-alpha-D-ribose 1-diphosphate
Step 2 of 9: Phosphoribosyl-ATP pyrophosphatase, gene hisE (MMAR_3104), UniProt B2HFX5, EC 3.6.1.31
  1-(5-phospho-beta-D-ribosyl)-ATP + H2O = 1-(5-phospho-beta-D-ribosyl)-5'-AMP + diphosphate + H(+) [RHEA:22828]
  Location: Cytoplasm
  Evidence for the pathway: by sequence model
Step 3 of 9: Phosphoribosyl-AMP cyclohydrolase, gene hisI (MMAR_2402), UniProt B2HQA9, EC 3.5.4.19
  1-(5-phospho-beta-D-ribosyl)-5'-AMP + H2O = 1-(5-phospho-beta-D-ribosyl)-5-[(5-phospho-beta-D-ribosylamino)methylideneamino]imidazole-4-carboxamide [RHEA:20049]
  Cofactors: Mg(2+), Zn(2+)
  Location: Cytoplasm
  Evidence for the pathway: by sequence model
Step 5 of 9: Imidazole glycerol phosphate synthase subunit HisF, gene hisF (MMAR_2401), UniProt B2HQA8, EC 4.3.2.10
  5-[(5-phospho-1-deoxy-D-ribulos-1-ylimino)methylamino]-1-(5-phospho-beta-D-ribosyl)imidazole-4-carboxamide + L-glutamine = D-erythro-1-(imidazol-4-yl)glycerol 3-phosphate + 5-amino-1-(5-phospho-beta-D-ribosyl)imidazole-4-carboxamide + L-glutamate + H(+) [RHEA:24793]
  Location: Cytoplasm
  Function: IGPS catalyzes the conversion of PRFAR and glutamine to IGP, AICAR and glutamate. The HisF subunit catalyzes the cyclization activity that produces IGP and AICAR from PRFAR using the ammonia provided by the HisH subunit.
  Evidence for the pathway: by sequence model
Step 6 of 9: Imidazoleglycerol-phosphate dehydratase, gene hisB (MMAR_2397), UniProt B2HQA4, EC 4.2.1.19
  D-erythro-1-(imidazol-4-yl)glycerol 3-phosphate = 3-(imidazol-4-yl)-2-oxopropyl phosphate + H2O [RHEA:11040]
  Location: Cytoplasm
  Evidence for the pathway: by sequence model
Step 7 of 9: Histidinol-phosphate aminotransferase, gene hisC (MMAR_2396), UniProt B2HQA3, EC 2.6.1.9
  L-histidinol phosphate + 2-oxoglutarate = 3-(imidazol-4-yl)-2-oxopropyl phosphate + L-glutamate [RHEA:23744]
  Cofactors: pyridoxal 5'-phosphate
  Evidence for the pathway: by sequence model

Pathway: L-histidine biosynthesis (amino-acid biosynthesis) in Mycobacterium marinum (strain ATCC BAA-535 / M).
